Organism: Enterobacter sp. (strain 638)

Sub-pathway: pyridoxine 5'-phosphate from D-erythrose 4-phosphate
Step 1 of 5: D-erythrose-4-phosphate dehydrogenase, gene epd (Ent638_3340), UniProt A4WE72, EC 1.2.1.72
  D-erythrose 4-phosphate + NAD(+) + H2O = 4-phospho-D-erythronate + NADH + 2 H(+) [RHEA:12056]
  Location: Cytoplasm
  Evidence for the pathway: by sequence model
Step 2 of 5: Erythronate-4-phosphate dehydrogenase, gene pdxB (Ent638_2869), UniProt A4WCV4, EC 1.1.1.290
  4-phospho-D-erythronate + NAD(+) = (R)-3-hydroxy-2-oxo-4-phosphooxybutanoate + NADH + H(+) [RHEA:18829]
  Location: Cytoplasm
  Evidence for the pathway: by sequence model
Step 3 of 5: Phosphoserine aminotransferase, gene serC (Ent638_1427), UniProt A4W8S7, EC 2.6.1.52
  O-phospho-L-serine + 2-oxoglutarate = 3-phosphooxypyruvate + L-glutamate [RHEA:14329]
  4-(phosphooxy)-L-threonine + 2-oxoglutarate = (R)-3-hydroxy-2-oxo-4-phosphooxybutanoate + L-glutamate [RHEA:16573]
  Cofactors: pyridoxal 5'-phosphate
  Location: Cytoplasm
  Evidence for the pathway: by sequence model
Step 4 of 5: 4-hydroxythreonine-4-phosphate dehydrogenase, gene pdxA (Ent638_0601), UniProt A4W6F8, EC 1.1.1.262
  4-(phosphooxy)-L-threonine + NAD(+) = 3-amino-2-oxopropyl phosphate + CO2 + NADH [RHEA:32275]
  Cofactors: Zn(2+), Mg(2+), Co(2+)
  Location: Cytoplasm
  Evidence for the pathway: by sequence model

Pathway: pyridoxine 5'-phosphate biosynthesis (cofactor biosynthesis) in Enterobacter sp. (strain 638).
